MNXR155105: CDP-diacylglycerol synthase(16:1(9Z)/18:2(9Z,12Z))

Reaction: CDP-1,2-diacyl-sn-glycerol(16:1(9Z)/18:2(9Z,12Z)) + diphosphate = 1-9-hexadecenoyl-2-9,12-octadecadienoyl-sn-glycerol-3-phosphate + CTP
Not balanced or not checked.
Compounds:
- CDP-1,2-diacyl-sn-glycerol(16:1(9Z)/18:2(9Z,12Z)) (MNXM1092660; biggM:cdp12dgr1619Z182n6)
- diphosphate (MNXM11; chebi:33019), HO7P2, charge -3, SMILES [H]OP(=O)([O-])OP(=O)([O-])[O-]
- 1-9-hexadecenoyl-2-9,12-octadecadienoyl-sn-glycerol-3-phosphate (MNXM1093537; biggM:pa1619Z182n6)
- CTP (MNXM1103718; chebi:37563), C9H12N3O14P3, charge -4, SMILES NC1=NC(=O)N([C@@H]2O[C@H](COP(=O)([O-])OP(=O)([O-])OP(=O)([O-])[O-])[C@@H](O)[C@H]2O)C=C1

The same reaction in each source database:
- BiGG CDPDAGS_HDE_LNA_c (CDP-diacylglycerol synthase(16:1(9Z)/18:2(9Z,12Z))): Diphosphate + CDP-1,2-diacyl-sn-glycerol(16:1(9Z)/18:2(9Z,12Z)) = CTP C9H12N3O14P3 + H+ + 1-9-hexadecenoyl-2-9,12-octadecadienoyl-sn-glycerol-3-phosphate
